1-hexadecyl-2-acetyl-glycero-3-phosphocholine
Rattus norvegicus, Comparative Toxicogenomics Database, MeSH C037145

Interactions in context:
- 1-hexadecyl-2-acetyl-glycero-3-phosphocholine inhibits the reaction [Dihydrotestosterone inhibits the reaction [Ovalbumin results in increased expression of AKT2 protein]] (PMID 35982617)
- 1-hexadecyl-2-acetyl-glycero-3-phosphocholine inhibits the reaction [Dihydrotestosterone inhibits the reaction [Ovalbumin results in increased expression of IL33 protein]] (PMID 35982617)
- 1-hexadecyl-2-acetyl-glycero-3-phosphocholine inhibits the reaction [Dihydrotestosterone inhibits the reaction [Ovalbumin results in increased expression of IL4 protein]] (PMID 35982617)
- 1-hexadecyl-2-acetyl-glycero-3-phosphocholine inhibits the reaction [Dihydrotestosterone inhibits the reaction [Ovalbumin results in increased expression of IL5 protein]] (PMID 35982617)
- 1-hexadecyl-2-acetyl-glycero-3-phosphocholine inhibits the reaction [Dihydrotestosterone inhibits the reaction [Ovalbumin results in increased expression of MAP2K2 protein]] (PMID 35982617)
- 1-hexadecyl-2-acetyl-glycero-3-phosphocholine inhibits the reaction [Dihydrotestosterone inhibits the reaction [Ovalbumin results in increased expression of MAPK1 protein]] (PMID 35982617)
- 1-hexadecyl-2-acetyl-glycero-3-phosphocholine inhibits the reaction [Dihydrotestosterone inhibits the reaction [Ovalbumin results in increased expression of MAPK14 protein]] (PMID 35982617)

Effects on cell and tissue processes:
- 1-hexadecyl-2-acetyl-glycero-3-phosphocholine inhibits the reaction [Dihydrotestosterone inhibits the reaction [Ovalbumin results in increased leukocyte migration involved in inflammatory response]], in Lung (PMID 35982617)
